Ribosome (eco03010)

Organism: Escherichia coli K-12 MG1655
Source: ECMDB

Proteins:
30S ribosomal protein S1 (rpsA, b0911, P0AG67); 30S ribosomal protein S10 (rpsJ, b3321, P0A7R5); 30S ribosomal protein S11 (rpsK, b3297, P0A7R9); 30S ribosomal protein S12 (rpsL, b3342, P0A7S3); 30S ribosomal protein S13 (rpsM, b3298, P0A7S9); 30S ribosomal protein S14 (rpsN, b3307, P0AG59); 30S ribosomal protein S15 (rpsO, b3165, P0ADZ4); 30S ribosomal protein S16 (rpsP, b2609, P0A7T3); 30S ribosomal protein S17 (rpsQ, b3311, P0AG63); 30S ribosomal protein S18 (rpsR, b4202, P0A7T7); 30S ribosomal protein S19 (rpsS, b3316, P0A7U3); 30S ribosomal protein S2 (rpsB, b0169, P0A7V0); 30S ribosomal protein S20 (rpsT, b0023, P0A7U7); 30S ribosomal protein S21 (rpsU, b3065, P68679); 30S ribosomal protein S3 (rpsC, b3314, P0A7V3); 30S ribosomal protein S4 (rpsD, b3296, P0A7V8); 30S ribosomal protein S5 (rpsE, b3303, P0A7W1); 30S ribosomal protein S6 (rpsF, b4200, P02358); 30S ribosomal protein S7 (rpsG, b3341, P02359); 30S ribosomal protein S8 (rpsH, b3306, P0A7W7); 30S ribosomal protein S9 (rpsI, b3230, P0A7X3); 50S ribosomal protein L1 (rplA, b3984, P0A7L0); 50S ribosomal protein L10 (rplJ, b3985, P0A7J3); 50S ribosomal protein L11 (rplK, b3983, P0A7J7); 50S ribosomal protein L13 (rplM, b3231, P0AA10); 50S ribosomal protein L14 (rplN, b3310, P0ADY3); 50S ribosomal protein L15 (rplO, b3301, P02413); 50S ribosomal protein L16 (rplP, b3313, P0ADY7); 50S ribosomal protein L17 (rplQ, b3294, P0AG44); 50S ribosomal protein L18 (rplR, b3304, P0C018); 50S ribosomal protein L19 (rplS, b2606, P0A7K6); 50S ribosomal protein L2 (rplB, b3317, P60422); 50S ribosomal protein L20 (rplT, b1716, P0A7L3); 50S ribosomal protein L21 (rplU, b3186, P0AG48); 50S ribosomal protein L22 (rplV, b3315, P61175); 50S ribosomal protein L23 (rplW, b3318, P0ADZ0); 50S ribosomal protein L24 (rplX, b3309, P60624); 50S ribosomal protein L25 (rplY, b2185, P68919); 50S ribosomal protein L27 (rpmA, b3185, P0A7L8); 50S ribosomal protein L28 (rpmB, b3637, P0A7M2); 50S ribosomal protein L29 (rpmC, b3312, P0A7M6); 50S ribosomal protein L3 (rplC, b3320, P60438); 50S ribosomal protein L30 (rpmD, b3302, P0AG51); 50S ribosomal protein L31 (rpmE, b3936, P0A7M9); 50S ribosomal protein L31 type B (ykgM, b0296, P0A7N1); 50S ribosomal protein L32 (rpmF, b1089, P0A7N4); 50S ribosomal protein L33 (rpmG, b3636, P0A7N9); 50S ribosomal protein L34 (rpmH, b3703, P0A7P5); 50S ribosomal protein L35 (rpmI, b1717, P0A7Q1); 50S ribosomal protein L36 (rpmJ, b3299, P0A7Q6); 50S ribosomal protein L36 2 (ykgO, b4506, Q2EEQ2); 50S ribosomal protein L4 (rplD, b3319, P60723); 50S ribosomal protein L5 (rplE, b3308, P62399); 50S ribosomal protein L6 (rplF, b3305, P0AG55); 50S ribosomal protein L7/L12 (rplL, b3986, P0A7K2); 50S ribosomal protein L9 (rplI, b4203, P0A7R1)